MNXR207017: reaction in the MetaNetX namespace

Reaction: triol metabolite of pravastatin (MNXM1583135) [side 1] = triol metabolite of pravastatin (MNXM1583135) [side 2]
Mass and charge balanced. Transport between compartments.
Compounds:
- triol metabolite of pravastatin (MNXM1583135; vmhM:tripvs), C23H37NaO9, charge 0, SMILES CCC(C)C(=O)OC1CC(O)C(O)C2=CC(O)C(C)C(CCC(O)CC(O)CC(=O)[O-])C21.[Na+]

The same reaction in each source database:
- VMH TRIPVSitr: triol metabolite of pravastatin [endoplasmic reticulum] => triol metabolite of pravastatin [cytosol]
- VMH TRIPVStev: triol metabolite of pravastatin [cytosol] => triol metabolite of pravastatin [extracellular]
